Regulon: nmtR regulon
Species: Mycobacterium tuberculosis H37Rv
Database: Abasy Atlas
Regulator gene: HTH-type transcriptional regulator NmtR

Activated targets (1):
- nmtR, HTH-type transcriptional regulator NmtR: weak evidence

Targets with no stated sign (1):
- ctpJ, cation transporter ATPase J: weak evidence
